Type: synthetic organic

Targets:
Janus kinase 1 [JAK1] (inhibitor, inhibition; pIC50 8.2; human)
Janus kinase 2 [JAK2] (inhibitor, inhibition; pIC50 6.8; human)
tyrosine kinase 2 [TYK2] (inhibitor, inhibition; pIC50 6.9; human)

Ligand: zemprocitinib